abscisic acid degradation to neophaseic acid

Organisms with evidence: Arabidopsis thaliana
Source: MetaCyc

Identifier: PWY-7640
Pathway class: Abscisic Acid Degradation
Linked pathways: 2-cis-abscisate -> abscisic acid biosynthesis
Expected taxonomic range: Viridiplantae

Reaction steps:
1. 2-cis-abscisate + a reduced [NADPH-hemoprotein reductase] + oxygen => 9'-hydroxyabscisate + an oxidized [NADPH-hemoprotein reductase] + H2O (EC 1.14.14.-; RXN-16460)
   enzyme: abscisic acid 9'-hydroxylase [Arabidopsis thaliana], encoded by CYP707A3 (At5g45340), CYP707A2 (At2g29090), CYP707A4 (At3g19270), CYP707A1 (At4g19230); inhibited by uniconazole-P
2. 9'-hydroxyabscisate => neophaseate (RXN-16461; spontaneous)

Genes (4): CYP707A3, CYP707A2, CYP707A4, CYP707A1
